FSHR (follicle stimulating hormone receptor)
Homo sapiens, CollecTRI2

Regulator class: candidate transcription cofactor
Content: signed links from curated resources and from text mining of abstracts (ExTRI2); counts in brackets are statements of an increase or a decrease

Activated targets (14):
- AMH (anti-Mullerian hormone): ExTRI2 (3 up, 0 down); PMID 23300903, 33342073
- AOX1 (aldehyde oxidase 1): ExTRI2; PMID 32171529
- CYP11A1 (cytochrome P450 family 11 subfamily A member 1): ExTRI2; PMID 23300903
- CYP19A1 (cytochrome P450 family 19 subfamily A member 1): ExTRI2 (3 up, 0 down); PMID 37152943, 9415397, 30988730, 15919743
- CYP21A2 (cytochrome P450 family 21 subfamily A member 2): ExTRI2; PMID 12488339
- CYP51A1 (cytochrome P450 family 51 subfamily A member 1): ExTRI2; PMID 31352176
- GCLM (glutamate-cysteine ligase modifier subunit): ExTRI2; PMID 32203083
- GDNF (glial cell derived neurotrophic factor): ExTRI2; PMID 17069759, 22850685
- KITLG (KIT ligand): ExTRI2 (2 up, 0 down); PMID 26962121, 22850685
- NPPC (natriuretic peptide C): ExTRI2; PMID 31332164
- PRM2 (protamine 2): ExTRI2; PMID 14680821
- STAR (steroidogenic acute regulatory protein): ExTRI2 (2 up, 0 down); PMID 23300903, 12488339
- TGFBR2 (transforming growth factor beta receptor 2): ExTRI2; PMID 31332164
- VEGFA (vascular endothelial growth factor A): ExTRI2; PMID 30806494

Repressed targets (8):
- CLDN11 (claudin 11): ExTRI2 (1 up, 1 down); PMID 23300903, 17217615
- CYP17A1 (cytochrome P450 family 17 subfamily A member 1): ExTRI2 (1 up, 1 down); PMID 23300903
- FASLG (Fas ligand): ExTRI2; PMID 25294749
- FSHB (follicle stimulating hormone subunit beta): ExTRI2; PMID 11459817
- HTR3A (5-hydroxytryptamine receptor 3A): ExTRI2; PMID 32171529
- HTR4 (5-hydroxytryptamine receptor 4): ExTRI2; PMID 32171529
- LHCGR (luteinizing hormone/choriogonadotropin receptor): ExTRI2; PMID 27424143
- RDH12 (retinol dehydrogenase 12): ExTRI2; PMID 32171529

Targets with no sign in the literature, given a positive sign by the database's default rules (5):
- INHA (inhibin subunit alpha): ExTRI2; PMID 9705082
- PGR (progesterone receptor): ExTRI2; PMID 12193578
- RAD54L2 (RAD54 like 2): ExTRI2; PMID 17003240
- SNAP25 (synaptosome associated protein 25): ExTRI2; PMID 23207584
- SYT7 (synaptotagmin 7): ExTRI2; PMID 23207584
